Automatic matches of the figure's words to Homo sapiens gene names (unchecked): FANCD2, FUS, PCNA

Caption: Our work (green lines) indicates that HHR6/HRad18 can regulate FANCD2 monoubiquitination, a hallmark of the activation of the FA pathway (marked with light blue color); and FANCD2 can modulate the activity of polymerase eta, an effector of HHR6 pathway (highlighted with dark blue color). Upon DNA damage, FANCD2 may partly mediate the function of HHR6/hRad18 in HHR6 pathway/PRR; pol eta can as well mediate a part of FANCD2 function in maintaining chromosomal stability in the FA signaling. It waits for future studies to further define the integration of the FA and HHR6 pathways upon genotoxic stresses, such as whether and how the FA complex and hRad18 depend on each other in terms of regulation of FANCD2 monoubiquitination?
Paper: Convergence of Rad6/Rad18 and Fanconi Anemia Tumor Suppressor Pathways upon DNA Damage. Hwan Ki Park, et al. PLoS One. 2010;5(10):e13313. PMC2954165, Figure 5
Pathway figure: Convergence of Rad6/Rad18 and Fanconi Anemia Tumor Suppressor Pathways upon DNA Damage
